Automatic matches of the figure's words to Homo sapiens gene names (unchecked): CDK1, PIK3C3, PLK1, APC

Caption: Schematic representation of PI3Ks signaling during G2/M progression and mitosis phase. During mitosis attenuation of PI3K/AKT pathway drives activation of FOXO proteins and transcription of genes involved in G2/M transition such as CdK1, Cyclin B, and PLK1. On the contrary, the inactivation of PI3KC3 is regulated by Cdk1 that inactivates components of the Exocyst involved in the mitotic progression. In addition, inhibition of Exocyst affects Cyclin B transcription promoting mitotic progression (Post-translational modification are represented by yellow circles, while elements controlled by transcriptional regulation are colored in green).
Paper: How PI3K-derived lipids control cell division. Carlo C. Campa, et al. Front Cell Dev Biol. 2015;3:61. PMC4588110, F1
Pathway figure: PI3Ks signaling during G2/M progression and mitosis phase
